Agmatine biosynthesis in Metallosphaera sedula (strain ATCC 51363 / DSM 5348 / JCM 9185 / NBRC 15509 / TH2)

Class: Amine and polyamine biosynthesis

Sub-pathway: agmatine from L-arginine
Step 1 of 1: Arginine decarboxylase proenzyme, gene Msed_1645, UniProt A4YH98, EC 4.1.1.19
  L-arginine + H(+) = agmatine + CO2 [RHEA:17641]
  Cofactors: pyruvate
  Function: Specifically catalyzes the decarboxylation of L-arginine to agmatine. Has no S-adenosylmethionine decarboxylase (AdoMetDC) activity.
  Evidence for the pathway: by sequence model
